1-(3-((2-(dimethylamino)ethyl)carbamoyl)phenyl)-3-(4-(bis(2-chloroethyl)amino)phenyl)urea
Homo sapiens, Comparative Toxicogenomics Database, MeSH C582286

1-(3-((2-(dimethylamino)ethyl)carbamoyl)phenyl)-3-(4-(bis(2-chloroethyl)amino)phenyl)urea results in increased phosphorylation of protein:
- ATM, CHEK1, CHEK2 (PMID 26208482)

1-(3-((2-(dimethylamino)ethyl)carbamoyl)phenyl)-3-(4-(bis(2-chloroethyl)amino)phenyl)urea results in increased cleavage of protein:
- CASP7, CASP8, CASP9 (PMID 26208482)

1-(3-((2-(dimethylamino)ethyl)carbamoyl)phenyl)-3-(4-(bis(2-chloroethyl)amino)phenyl)urea results in increased ubiquitination of protein:
- FANCD2 (PMID 26208482)

Interactions in context:
- ATM mutant form results in increased susceptibility to 1-(3-((2-(dimethylamino)ethyl)carbamoyl)phenyl)-3-(4-(bis(2-chloroethyl)amino)phenyl)urea (PMID 26208482)
- 2-morpholin-4-yl-6-thianthren-1-yl-pyran-4-one promotes the reaction [1-(3-((2-(dimethylamino)ethyl)carbamoyl)phenyl)-3-(4-(bis(2-chloroethyl)amino)phenyl)urea results in increased cleavage of CASP7 protein] (PMID 26208482)
- 4-cyclohexylmethoxy-5-nitrosopyrimidine-2,6-diamine promotes the reaction [1-(3-((2-(dimethylamino)ethyl)carbamoyl)phenyl)-3-(4-(bis(2-chloroethyl)amino)phenyl)urea results in increased cleavage of CASP7 protein] (PMID 26208482)
- 2-morpholin-4-yl-6-thianthren-1-yl-pyran-4-one promotes the reaction [1-(3-((2-(dimethylamino)ethyl)carbamoyl)phenyl)-3-(4-(bis(2-chloroethyl)amino)phenyl)urea results in increased cleavage of CASP8 protein] (PMID 26208482)
- 4-cyclohexylmethoxy-5-nitrosopyrimidine-2,6-diamine promotes the reaction [1-(3-((2-(dimethylamino)ethyl)carbamoyl)phenyl)-3-(4-(bis(2-chloroethyl)amino)phenyl)urea results in increased cleavage of CASP8 protein] (PMID 26208482)
- 2-morpholin-4-yl-6-thianthren-1-yl-pyran-4-one promotes the reaction [1-(3-((2-(dimethylamino)ethyl)carbamoyl)phenyl)-3-(4-(bis(2-chloroethyl)amino)phenyl)urea results in increased cleavage of CASP9 protein] (PMID 26208482)
- 4-cyclohexylmethoxy-5-nitrosopyrimidine-2,6-diamine promotes the reaction [1-(3-((2-(dimethylamino)ethyl)carbamoyl)phenyl)-3-(4-(bis(2-chloroethyl)amino)phenyl)urea results in increased cleavage of CASP9 protein] (PMID 26208482)
- 2-morpholin-4-yl-6-thianthren-1-yl-pyran-4-one inhibits the reaction [1-(3-((2-(dimethylamino)ethyl)carbamoyl)phenyl)-3-(4-(bis(2-chloroethyl)amino)phenyl)urea results in increased phosphorylation of CHEK1 protein] (PMID 26208482)
- 4-cyclohexylmethoxy-5-nitrosopyrimidine-2,6-diamine inhibits the reaction [1-(3-((2-(dimethylamino)ethyl)carbamoyl)phenyl)-3-(4-(bis(2-chloroethyl)amino)phenyl)urea results in increased phosphorylation of CHEK1 protein] (PMID 26208482)
- MGMT mutant form promotes the reaction [1-(3-((2-(dimethylamino)ethyl)carbamoyl)phenyl)-3-(4-(bis(2-chloroethyl)amino)phenyl)urea results in increased phosphorylation of CHEK1 protein] (PMID 26208482)
- 2-morpholin-4-yl-6-thianthren-1-yl-pyran-4-one inhibits the reaction [1-(3-((2-(dimethylamino)ethyl)carbamoyl)phenyl)-3-(4-(bis(2-chloroethyl)amino)phenyl)urea results in increased phosphorylation of CHEK2 protein] (PMID 26208482)
- 4-cyclohexylmethoxy-5-nitrosopyrimidine-2,6-diamine inhibits the reaction [1-(3-((2-(dimethylamino)ethyl)carbamoyl)phenyl)-3-(4-(bis(2-chloroethyl)amino)phenyl)urea results in increased phosphorylation of CHEK2 protein] (PMID 26208482)
- CHEK2 mutant form results in increased susceptibility to 1-(3-((2-(dimethylamino)ethyl)carbamoyl)phenyl)-3-(4-(bis(2-chloroethyl)amino)phenyl)urea (PMID 26208482)
- MGMT mutant form promotes the reaction [1-(3-((2-(dimethylamino)ethyl)carbamoyl)phenyl)-3-(4-(bis(2-chloroethyl)amino)phenyl)urea results in increased phosphorylation of CHEK2 protein] (PMID 26208482)
- ERCC3 gene mutant form results in increased susceptibility to 1-(3-((2-(dimethylamino)ethyl)carbamoyl)phenyl)-3-(4-(bis(2-chloroethyl)amino)phenyl)urea (PMID 26208482)
- ERCC5 mutant form results in increased susceptibility to 1-(3-((2-(dimethylamino)ethyl)carbamoyl)phenyl)-3-(4-(bis(2-chloroethyl)amino)phenyl)urea (PMID 26208482)
- [2-morpholin-4-yl-6-thianthren-1-yl-pyran-4-one co-treated with 1-(3-((2-(dimethylamino)ethyl)carbamoyl)phenyl)-3-(4-(bis(2-chloroethyl)amino)phenyl)urea] results in increased cleavage of PARP1 protein (PMID 26208482)
- [4-cyclohexylmethoxy-5-nitrosopyrimidine-2,6-diamine co-treated with 1-(3-((2-(dimethylamino)ethyl)carbamoyl)phenyl)-3-(4-(bis(2-chloroethyl)amino)phenyl)urea] results in increased cleavage of PARP1 protein (PMID 26208482)
- RAD51 mutant form results in increased susceptibility to 1-(3-((2-(dimethylamino)ethyl)carbamoyl)phenyl)-3-(4-(bis(2-chloroethyl)amino)phenyl)urea (PMID 26208482)

Effects on cell and tissue processes:
- 1-(3-((2-(dimethylamino)ethyl)carbamoyl)phenyl)-3-(4-(bis(2-chloroethyl)amino)phenyl)urea results in increased apoptotic process, in MCF-7 Cells (PMID 26208482)
- 1-(3-((2-(dimethylamino)ethyl)carbamoyl)phenyl)-3-(4-(bis(2-chloroethyl)amino)phenyl)urea results in decreased cell population proliferation, in MCF-7 Cells (PMID 26208482)
- 2-morpholin-4-yl-6-thianthren-1-yl-pyran-4-one promotes the reaction [1-(3-((2-(dimethylamino)ethyl)carbamoyl)phenyl)-3-(4-(bis(2-chloroethyl)amino)phenyl)urea results in decreased cell population proliferation], in MCF-7 Cells (PMID 26208482)
- 4-cyclohexylmethoxy-5-nitrosopyrimidine-2,6-diamine promotes the reaction [1-(3-((2-(dimethylamino)ethyl)carbamoyl)phenyl)-3-(4-(bis(2-chloroethyl)amino)phenyl)urea results in decreased cell population proliferation], in MCF-7 Cells (PMID 26208482)
- 1-(3-((2-(dimethylamino)ethyl)carbamoyl)phenyl)-3-(4-(bis(2-chloroethyl)amino)phenyl)urea results in increased DNA repair, in MCF-7 Cells (PMID 26208482)
- 1-(3-((2-(dimethylamino)ethyl)carbamoyl)phenyl)-3-(4-(bis(2-chloroethyl)amino)phenyl)urea results in increased negative regulation of mitotic cell cycle, in MCF-7 Cells (PMID 26208482)
